# Sox14 (SRY (sex determining region Y)-box 14)

Organism: Mus musculus
Source: TRRUST v2
Content: regulatory links found by sentence-based text mining and checked by hand

Targets, direction not stated (1):
- Calb2 (calbindin 2): PMID 24929424
